Pathway figure: Contribution of insect gut microbiota and their associated enzymes in insect physiology and biodegradation of pesticides
Paper: Contribution of insect gut microbiota and their associated enzymes in insect physiology and biodegradation of pesticides. Saleem Jaffar, et al. Front Microbiol. 2022;13:979383. PMC9516005, F5

Caption: Microbial metabolic pathway of chlorpyriphos degradation by insect gut microbiota.
